OR9G4 (olfactory receptor, family 9, subfamily G, member 4)
Signalling relations curated in SPIKE. Organism: Homo sapiens.

Member of: Olfactory receptors-F9 (family)